trichome monoterpenes biosynthesis

Organisms with evidence: Solanum lycopersicum
Source: PlantCyc 17.0

Identifier: PWY-6447
Pathway class: Monoterpenoid Biosynthesis
Expected taxonomic range: Solanaceae
References: PMID 19487664, 7436420

Summary:
The glandular trichomes found on Solanum lycopersicum plants are places of active biosynthesis of secondary metabolites. Several types of monoterpernes have been isolated from tomato trichomes. The biosynthetic machinery underlying their production has been studied and a number of genes and enzymes have been characterized. Two genes the PHS1 and NPDS1 are located on chromosome 8. In this pathway, the authors of a new study report that in tomato trichomes, the precursor to monoterpenes is neryl diphosphate and not geranyl diphosphate which is a predominant route in a large number of plants [PMID 19487664]. In this pathway, the formation of cyclic monoterpenes from the precursor neryl diphosphate that occurs in the glandular trichomes of tomato is depicted. The preference for the neryl diphosphate over GPP has been shown and the NPHS enzyme ionizes the neryl cation to form α-terpinyl cation [PMID 7436420], from this cyclic intermediate all other cyclic products of NPHS are formed. Only cyclic monoterpenes are found in the trichomes. Non cyclic terpenes like myrcene, linalool are formed by the transformation of the linalyl cation acted on by the terpene synthases that prefer geranyl diphosphate as precursor molecule [PMID 19487664]. In some earlier research on salvia plants, it had been observed that cell extracts were able to convert neryl diphosphate to several monoterpenes although no enzyme was purified until now. With this new biosynthetic information, the dynamic nature of terpene synthases is more clearly elucidated and the previously held view that they are of monophyletic origin is now reexamined. They appear to be belong to at least two distinct families and new functions have evolved [PMID 19487664]

Steps:
1. prenyl pyrophosphate + 3-methylbut-3-en-1-yl pyrophosphate => neryl pyrophosphate + pyrophosphate (EC 2.5.1.28; DIMETHYLALLYLCISTRANSFERASE-RXN)
   enzyme: neryl diphosphate synthase [Solanum lycopersicum], encoded by NPDS1; evidence: PMID 19487664. Note: A cDNA clone was isolated from the glandular trichomes of tomato. The cDNA was recombinantly expressed in E.coli and it encodes a gene named NPDS1. The enzyme catalyzes the conversion of dimethylallyl diphosphate and isopentenyl diphosphate into neryl diphosphate. The expression of the transcript is specific to glandular trichomes.
2. neryl pyrophosphate => β-phellandrene + pyrophosphate (EC 4.2.3.51; RXN-8584)
   enzyme: β-phellandrene synthase [Solanum lycopersicum], encoded by PHS1; evidence: PMID 19487664. Note: A cDNA clone was isolated from glandular trichomes of Solanum lycopersicum. The cDNA was recombinantly expressed in E.coli and it encodes a gene named PHS1. It is a terpene synthase and catalyzes the formation of (+)-β-phellandrene from neryl diphosphate as major product along with other monoterpenes. The transcript is specifically expressed in glandular trichomes. The PHS1 gene and the NPDS1 gene localize on chromosome 8.
   enzyme: phellandrene synthase [Solanum lycopersicum], encoded by PHS1; evidence: PMID 19487664. Note: A cDNA clone was isolated from glandular trichomes of Solanum lycopersicum. The cDNA was recombinantly expressed in E.coli and it encodes a gene named PHS1. It is a terpene synthase and catalyzes the formation of (+)-β-phellandrene from neryl diphosphate as major product along with other monoterpenes. The transcript is specifically expressed in glandular trichomes. The PHS1 gene and the NPDS1 gene localize on chromosome 8.
3. neryl pyrophosphate => α-terpinene + pyrophosphate (RXN-11279)
   enzyme: phellandrene synthase [Solanum lycopersicum], encoded by PHS1; evidence: PMID 19487664. Note: A cDNA clone was isolated from glandular trichomes of Solanum lycopersicum. The cDNA was recombinantly expressed in E.coli and it encodes a gene named PHS1. It is a terpene synthase and catalyzes the formation of (+)-β-phellandrene from neryl diphosphate as major product along with other monoterpenes. The transcript is specifically expressed in glandular trichomes. The PHS1 gene and the NPDS1 gene localize on chromosome 8.
   follows step 1
4. neryl pyrophosphate => (4S)-limonene + pyrophosphate (RXN-11288)
   enzyme: phellandrene synthase [Solanum lycopersicum], encoded by PHS1; evidence: PMID 19487664. Note: A cDNA clone was isolated from glandular trichomes of Solanum lycopersicum. The cDNA was recombinantly expressed in E.coli and it encodes a gene named PHS1. It is a terpene synthase and catalyzes the formation of (+)-β-phellandrene from neryl diphosphate as major product along with other monoterpenes. The transcript is specifically expressed in glandular trichomes. The PHS1 gene and the NPDS1 gene localize on chromosome 8.
   follows step 1
5. neryl pyrophosphate => α-phellandrene + pyrophosphate (RXN-11286)
   enzyme: phellandrene synthase [Solanum lycopersicum], encoded by PHS1; evidence: PMID 19487664. Note: A cDNA clone was isolated from glandular trichomes of Solanum lycopersicum. The cDNA was recombinantly expressed in E.coli and it encodes a gene named PHS1. It is a terpene synthase and catalyzes the formation of (+)-β-phellandrene from neryl diphosphate as major product along with other monoterpenes. The transcript is specifically expressed in glandular trichomes. The PHS1 gene and the NPDS1 gene localize on chromosome 8.
   follows step 1
6. neryl pyrophosphate => (-)-α-pinene + pyrophosphate (RXN-11284)
   enzyme: phellandrene synthase [Solanum lycopersicum], encoded by PHS1; evidence: PMID 19487664. Note: A cDNA clone was isolated from glandular trichomes of Solanum lycopersicum. The cDNA was recombinantly expressed in E.coli and it encodes a gene named PHS1. It is a terpene synthase and catalyzes the formation of (+)-β-phellandrene from neryl diphosphate as major product along with other monoterpenes. The transcript is specifically expressed in glandular trichomes. The PHS1 gene and the NPDS1 gene localize on chromosome 8.
   follows step 1
7. neryl pyrophosphate => (+)-2-carene + pyrophosphate (RXN-11282)
   enzyme: phellandrene synthase [Solanum lycopersicum], encoded by PHS1; evidence: PMID 19487664. Note: A cDNA clone was isolated from glandular trichomes of Solanum lycopersicum. The cDNA was recombinantly expressed in E.coli and it encodes a gene named PHS1. It is a terpene synthase and catalyzes the formation of (+)-β-phellandrene from neryl diphosphate as major product along with other monoterpenes. The transcript is specifically expressed in glandular trichomes. The PHS1 gene and the NPDS1 gene localize on chromosome 8.
   follows step 1

Genes (2): NPDS1, PHS1
